Curated chemical-gene interactions, Comparative Toxicogenomics Database
Organism: Canis lupus familiaris

Interactions in context:
- CYP2B1 protein affects the metabolism of the compound (PMID 8592870)
- CYP2B2 protein affects the metabolism of the compound (PMID 8592870)
- CYP2C11 protein affects the metabolism of the compound (PMID 8592870)
- CYP2C6 protein affects the metabolism of the compound (PMID 8592870)
- CYP2E1 protein affects the metabolism of the compound (PMID 8592870)

Compound: Benzyl Alcohol (MeSH D019905)
